[Protein ADP-ribosylarginine] hydrolase (gene ADPRH, UniProt Q32KR8, BMDBP00134)

Organism: Bos taurus
Type: enzyme
EC: 3.2.2.19
General function: Posttranslational modification, protein turnover, chaperones
Specific function: Catalyzes the reverse reaction of mono-ADP-ribosylation.

Associated metabolites
L-Arginine; Magnesium; Adenosine diphosphate ribose; ADP